Nasp (MGI:MGI:1355328)
GO-CAM causal activity model. Organism: Mus musculus.

Annotated activities:
- Nasp has histone binding [direct assay: PMID 10893414]
- Nasp has protein binding; input H1f3 [physical interaction: PMID 10893414]
- Nasp has protein binding; input H1f1 [physical interaction: PMID 10893414]
- Nasp has protein binding; input H1f4 [physical interaction: PMID 10893414]
- Nasp has protein binding; input H1f2 [physical interaction: PMID 10893414]
- Nasp has protein binding; input Rabl2; occurs in testis [physical interaction: PMID 23055941]
Other statements:
- Nasp (located in nucleus) [direct assay: PMID 10893414]